Schematic diagram of the mechanism by which chitosan and its bioactive degradation product NAG exert immunomodulatory and antitumor effects
Chitosan activates NLRP3 inflammasome and cGAS-STING to suppress cancer progression through hexokinase 2 dissociation and mitochondrial dysfunction. Lu Li, et al. Theranostics. 2025;15(16). PMC12374619, F7

A schematic diagram of the mechanism by which chitosan and its bioactive degradation product NAG exert immunomodulatory and antitumor effects. Chitosan and NAG induce HK2 dissociation from mitochondria by occupying the glucose binding site, destabilizing the HK2-VDAC complex and impairing mitochondrial integrity. This disruption drives ROS overproduction and mtDNA release, which synergistically activate the NLRP3 inflammasome to promote IL-1β secretion. Concurrently, cytosolic mtDNA engages the cGAS-STING pathway, creating cross-amplification with NLRP3 signaling, while cooperatively enhancing pro-inflammatory cytokine production. This dual activation network amplifies immune cell recruitment and effector functions, ultimately orchestrating the observed antitumor effects

Text mining of the figure suggests these Homo sapiens genes: HK2, NLRP3, CGAS, IRF3, TBK1
Text mining of the figure suggests these Mus musculus genes: Hk2, Nlrp3, Il1, Cgas, Irf3, Tbk1
